Automatic matches of the figure's words to Homo sapiens gene names (unchecked): CCR7, TOX, KLRG1, CD69, EOMES, TIGIT

Caption: CD8+ T cell differential hierarchy upon antigen exposure. This schematic review summarized the current understanding of CD8+ T cell progeny upon antigen exposure. Specifically, the figure displayed how the serial acquisition/loss of biomarkers tunes the CD8+ T cell hierarchy upon acute (upper panel)/ chronic (lower panel) antigen stimulation. Lavender line: Canonical T cell differentiation pathway; Black line:Terminally-differentiation or T cell exhaustion-related pathway. Dashed lines: Debatable pathways. Tscm, memory stem T cell; SLEC, short-lived effector T cell; MPEC, memory precursor effector cell; T cm, central memory T cell; Tem, effector memory T cell; Temra, terminal effector T cell; Teff, effector T cell; Tpcex, precursor exhausted T cell; Tpex, progenitor exhasuted T cell; Ttrex, transitory exhausted T cell; Ttdex, terminal differentiated exhausted T cell
Paper: Immunoediting in acute myeloid leukemia: Reappraising T cell exhaustion and the aberrant antigen processing machinery in leukemogenesis. Ching-Yun Wang, et al. Heliyon. 2024 Nov 15;10(21). PMC11577197, F1
Pathway figure: CD8+ T cell differential hierarchy upon antigen exposure
